Organism: Aliivibrio salmonicida (strain LFI1238) (Vibrio salmonicida (strain LFI1238))

Sub-pathway: L-histidine from 5-phospho-alpha-D-ribose 1-diphosphate
Step 1 of 9: ATP phosphoribosyltransferase, gene hisG (VSAL_I1133), UniProt B6EJ87, EC 2.4.2.17
  1-(5-phospho-beta-D-ribosyl)-ATP + diphosphate = 5-phospho-alpha-D-ribose 1-diphosphate + ATP [RHEA:18473]
  Cofactors: Mg(2+)
  Regulation: Feedback inhibited by histidine.
  Location: Cytoplasm
  Function: Catalyzes the condensation of ATP and 5-phosphoribose 1-diphosphate to form N'-(5'-phosphoribosyl)-ATP (PR-ATP). Has a crucial role in the pathway because the rate of histidine biosynthesis seems to be controlled primarily by regulation of HisG enzymatic activity.
  Evidence for the pathway: by sequence model
Step 4 of 9: 1-(5-phosphoribosyl)-5-[(5-phosphoribosylamino)methylideneamino] imidazole-4-carboxamide isomerase, gene hisA (VSAL_I1138), UniProt B6EJ92, EC 5.3.1.16
  1-(5-phospho-beta-D-ribosyl)-5-[(5-phospho-beta-D-ribosylamino)methylideneamino]imidazole-4-carboxamide = 5-[(5-phospho-1-deoxy-D-ribulos-1-ylimino)methylamino]-1-(5-phospho-beta-D-ribosyl)imidazole-4-carboxamide [RHEA:15469]
  Location: Cytoplasm
  Evidence for the pathway: by sequence model
Step 5 of 9: Imidazole glycerol phosphate synthase subunit HisF, gene hisF (VSAL_I1139), UniProt B6EJ93, EC 4.3.2.10
  5-[(5-phospho-1-deoxy-D-ribulos-1-ylimino)methylamino]-1-(5-phospho-beta-D-ribosyl)imidazole-4-carboxamide + L-glutamine = D-erythro-1-(imidazol-4-yl)glycerol 3-phosphate + 5-amino-1-(5-phospho-beta-D-ribosyl)imidazole-4-carboxamide + L-glutamate + H(+) [RHEA:24793]
  Location: Cytoplasm
  Evidence for the pathway: by sequence model
Step 7 of 9: Histidinol-phosphate aminotransferase, gene hisC (VSAL_I1135), UniProt B6EJ89, EC 2.6.1.9
  L-histidinol phosphate + 2-oxoglutarate = 3-(imidazol-4-yl)-2-oxopropyl phosphate + L-glutamate [RHEA:23744]
  Cofactors: pyridoxal 5'-phosphate
  Evidence for the pathway: by sequence model

Pathway: L-histidine biosynthesis (amino-acid biosynthesis) in Aliivibrio salmonicida (strain LFI1238) (Vibrio salmonicida (strain LFI1238)).
